DNAJC6 (Homo sapiens): relations recorded in HumanCyc
The pairs below are inferred automatically from reactions and complexes. Any citations are for those, not for the pair itself.

DNAJC6 catalyses a step that precedes the step catalysed by SELENOO [PMID 30270044]; TPST1 [PMID 9501187]; TPST2.